Pathway figure: Molecular functions related to diseases associated with ADAM-17
Paper: Identification of Five Candidate Lung Cancer Biomarkers by Proteomics Analysis of Conditioned Media of Four Lung Cancer Cell Lines. Chris Planque, et al. Mol Cell Proteomics. 2009 Dec;8(12):2746-2758. PMC2816016, Fig. 6
Possible Homo sapiens genes, matched automatically to the figure's text: ADAM17, BCR, PREB

Caption: Molecular functions related to diseases associated with ADAM-17. The web diagram generated through Ingenuity Pathway Analysis software depicts the biological functions (Fx) with which ADAM-17 is associated in the context of disease.
